EC 3.1.6.7: cellulose-polysulfatase

Class: Hydrolases (EC 3.-.-.-) > Acting on ester bonds (EC 3.1.-.-) > Sulfuric ester hydrolases (EC 3.1.6.-)
Reaction catalysed:
- Hydrolysis of the 2- and 3-sulfate groups of the polysulfates of cellulose and charonin
